Pathway: L-histidine biosynthesis
Organism: Acidithiobacillus ferrooxidans (strain ATCC 53993 / BNL-5-31) (Leptospirillum ferrooxidans (ATCC 53993))

Class: Amino-acid biosynthesis

Sub-pathway: L-histidine from 5-phospho-alpha-D-ribose 1-diphosphate
Step 1 of 9: ATP phosphoribosyltransferase, gene hisG (Lferr_2649), UniProt B5EQE6, EC 2.4.2.17
  1-(5-phospho-beta-D-ribosyl)-ATP + diphosphate = 5-phospho-alpha-D-ribose 1-diphosphate + ATP [RHEA:18473]
  Location: Cytoplasm
  Function: Catalyzes the condensation of ATP and 5-phosphoribose 1-diphosphate to form N'-(5'-phosphoribosyl)-ATP (PR-ATP). Has a crucial role in the pathway because the rate of histidine biosynthesis seems to be controlled primarily by regulation of HisG enzymatic activity.
  Evidence for the pathway: by sequence model
Step 4 of 9: 1-(5-phosphoribosyl)-5-[(5-phosphoribosylamino)methylideneamino] imidazole-4-carboxamide isomerase, gene hisA (Lferr_2654), UniProt B5EQF1, EC 5.3.1.16
  1-(5-phospho-beta-D-ribosyl)-5-[(5-phospho-beta-D-ribosylamino)methylideneamino]imidazole-4-carboxamide = 5-[(5-phospho-1-deoxy-D-ribulos-1-ylimino)methylamino]-1-(5-phospho-beta-D-ribosyl)imidazole-4-carboxamide [RHEA:15469]
  Location: Cytoplasm
  Evidence for the pathway: by sequence model
Step 5 of 9: Imidazole glycerol phosphate synthase subunit HisF, gene hisF (Lferr_2655), UniProt B5EQF2, EC 4.3.2.10
  5-[(5-phospho-1-deoxy-D-ribulos-1-ylimino)methylamino]-1-(5-phospho-beta-D-ribosyl)imidazole-4-carboxamide + L-glutamine = D-erythro-1-(imidazol-4-yl)glycerol 3-phosphate + 5-amino-1-(5-phospho-beta-D-ribosyl)imidazole-4-carboxamide + L-glutamate + H(+) [RHEA:24793]
  Location: Cytoplasm
  Function: IGPS catalyzes the conversion of PRFAR and glutamine to IGP, AICAR and glutamate. The HisF subunit catalyzes the cyclization activity that produces IGP and AICAR from PRFAR using the ammonia provided by the HisH subunit.
  Evidence for the pathway: by sequence model
Step 6 of 9: Imidazoleglycerol-phosphate dehydratase, gene hisB (Lferr_2652), UniProt B5EQE9, EC 4.2.1.19
  D-erythro-1-(imidazol-4-yl)glycerol 3-phosphate = 3-(imidazol-4-yl)-2-oxopropyl phosphate + H2O [RHEA:11040]
  Location: Cytoplasm
  Evidence for the pathway: by sequence model
